Organism: Homo sapiens
Source: Almen2009, functional category of intercellular communication
Parent category: tight junction

Members (20):
1. CLDN1, CLDN10, CLDN11, CLDN12, CLDN14, CLDN15, CLDN16, CLDN17, CLDN18, CLDN19, CLDN2, CLDN20, CLDN22, CLDN23, CLDN25, CLDN3, CLDN4, CLDN6, CLDN7, CLDN9

Category: claudin